A biochemical reaction

Equation:
2 S-Adenosyl-L-methionine + Uroporphyrin III <=> 2 S-Adenosyl-L-homocysteine + Sirohydrochlorin

Compounds:
  S-Adenosyl-L-methionine (C00019, C15H22N6O5S)
  S-Adenosyl-L-homocysteine (C00021, C14H20N6O5S)
  Uroporphyrin III (C02469, C40H38N4O16)
  Sirohydrochlorin (C05778, C42H46N4O16)

Substrate-product pairs:
  S-Adenosyl-L-methionine / S-Adenosyl-L-homocysteine (RC00003)
  Uroporphyrin III / Sirohydrochlorin (RC01036)

Name of this reaction: S-adenosyl-L-methionine:uroporphyrin-III C-methyltransferase
KEGG reaction R03950

Enzymes:
  uroporphyrinogen-III C-methyltransferase (EC 2.1.1.107)

Comment:
  incomplete reaction, possibly incorrect (see R03194)
